Organism: Beijerinckia indica subsp. indica (strain ATCC 9039 / DSM 1715 / NCIMB 8712)

Member: S-adenosylmethionine:tRNA ribosyltransferase-isomerase, gene queA (Bind_2336), UniProt B2IHG4, EC 2.4.99.17
  7-aminomethyl-7-carbaguanosine(34) in tRNA + S-adenosyl-L-methionine = epoxyqueuosine(34) in tRNA + adenine + L-methionine + 2 H(+) [RHEA:32155]
  Location: Cytoplasm
  Function: Transfers and isomerizes the ribose moiety from AdoMet to the 7-aminomethyl group of 7-deazaguanine (preQ1-tRNA) to give epoxyqueuosine (oQ-tRNA).
  Evidence for the pathway: by sequence model

Pathway: tRNA-queuosine biosynthesis (trna modification) in Beijerinckia indica subsp. indica (strain ATCC 9039 / DSM 1715 / NCIMB 8712).
